GRIM1 activates GRID2 via GNAQ in Purkinje cells (Human).
Organism: Homo sapiens
Type: Gene Ontology causal activity model

Steps, upstream to downstream:
1. G protein-coupled receptor activity involved in regulation of postsynaptic membrane potential, enabled by GRM1 [PMID 27276689]
   input: GNAQ [PMID 27276689]
   occurs in: postsynaptic density membrane (part of Purkinje cell) [GO_REF:0000033]
   part of: phospholipase C-activating G protein-coupled receptor signaling pathway (part of synaptic signaling via neuropeptide) [PMID 27276689]
   small-molecule activator (+): L-glutamate(1-) (located in synaptic cleft)
   directly positively regulates (+) step 2 (GNAQ G protein activity) [PMID 27276689]

2. G protein activity, enabled by GNAQ [PMID 37991948]
   occurs in: cytoplasmic side of plasma membrane [PMID 27276689]
   part of: phospholipase C-activating G protein-coupled receptor signaling pathway [PMID 37991948]
   directly positively regulates (+) step 3 (PLCB3 phosphatidylinositol-4,5-bisphosphate phospholipase C activity) [PMID 37991948]

3. phosphatidylinositol-4,5-bisphosphate phospholipase C activity, enabled by PLCB3 [PMID 9188725]
   occurs in: postsynaptic cytosol [PMID 27276689]
   output: 1D-myo-inositol 1,4,5-trisphosphate(6-) [PMID 9188725]; 1,2-diacyl-sn-glycerol [PMID 9188725]
   part of: phospholipase C-activating G protein-coupled receptor signaling pathway [PMID 20966218]

4. calcium,diacylglycerol-dependent serine/threonine kinase activity, enabled by PRKCG [PMID 23115168]
   occurs in: postsynaptic cytosol (part of Purkinje cell) [PMID 23115168]
   part of: phospholipase C-activating G protein-coupled receptor signaling pathway [PMID 23115168]
   small-molecule activator (+): 1D-myo-inositol 1,4,5-trisphosphate(6-); 1,2-diacyl-sn-glycerol
   indirectly positively regulates (+) step 5 (GRID2 transmitter-gated monoatomic ion channel activity involved in regulation of postsynaptic membrane potential) [PMID 27276689]

5. transmitter-gated monoatomic ion channel activity involved in regulation of postsynaptic membrane potential, enabled by GRID2 [PMID 24357660]
   occurs in: postsynaptic density membrane (part of Purkinje cell) [PMID 24357660]
   part of: synaptic signaling via neuropeptide [PMID 24357660]
Other statements:
- synaptic cleft

Gene products: GNAQ, GRID2, GRM1, PLCB3, PRKCG